Alpha-methylacyl-CoA racemase (AMACR protein, AMACR, UniProt Q148I9)

Organism: not recorded

Reactions catalysed:
3a,7a-Dihydroxy-5b-cholestanoyl-CoA => 3a,7a-Dihydroxy-5b-cholestanoyl-CoA
3a,7a,12a-Trihydroxy-5b-24-oxocholestanoyl-CoA => 3a,7a,12a-Trihydroxy-5b-24-oxocholestanoyl-CoA